# WDR43 (WD repeat domain 43)

Organism: Homo sapiens
Source: CollecTRI2
Regulator class: candidate transcription cofactor
Content: signed links from curated resources and from text mining of abstracts (ExTRI2); counts in brackets are statements of an increase or a decrease

Activated targets (1):
- VIM (vimentin): ExTRI2; PMID 34372874

Repressed targets (1):
- TP53 (tumor protein p53): ExTRI2; PMID 36525936

Targets with no sign in the literature, given a positive sign by the database's default rules (1):
- CDK2 (cyclin dependent kinase 2): ExTRI2; PMID 36041702
